Pathway: 1-deoxy-D-xylulose 5-phosphate biosynthesis
Organism: Aromatoleum aromaticum (strain DSM 19018 / LMG 30748 / EbN1) (Azoarcus sp. (strain EbN1))

Class: Metabolic intermediate biosynthesis

Sub-pathway: 1-deoxy-D-xylulose 5-phosphate from D-glyceraldehyde 3-phosphate and pyruvate
Step 1 of 1: 1-deoxy-D-xylulose-5-phosphate synthase, gene dxs (AZOSEA25110), UniProt Q5P228, EC 2.2.1.7
  D-glyceraldehyde 3-phosphate + pyruvate + H(+) = 1-deoxy-D-xylulose 5-phosphate + CO2 [RHEA:12605]
  Cofactors: Mg(2+), thiamine diphosphate
  Function: Catalyzes the acyloin condensation reaction between C atoms 2 and 3 of pyruvate and glyceraldehyde 3-phosphate to yield 1-deoxy-D-xylulose-5-phosphate (DXP).
  Evidence for the pathway: by sequence model
